A biochemical reaction

[Equation]
Fenbendazole + [Reduced NADPH---hemoprotein reductase] + Oxygen <=> Fenbendazole S-oxide + [Oxidized NADPH---hemoprotein reductase] + H2O

[Compounds]
H2O (C00001, H2O)
Oxygen (C00007, O2)
[Reduced NADPH---hemoprotein reductase] (C03024)
[Oxidized NADPH---hemoprotein reductase] (C03161)
Fenbendazole (C21876, C15H13N3O2S)
Fenbendazole S-oxide (C21882, C15H13N3O3S)

[Substrate-product pairs]
Fenbendazole / Fenbendazole S-oxide (RC03517)

Name of this reaction: fenbendazole,[reduced NADPH---hemoprotein reductase]:oxygen oxidoreductase (sulfoxide-forming)
KEGG reaction R12069

[Enzymes]
albendazole monooxygenase (sulfoxide-forming) (EC 1.14.14.73)
